MNXR113968: tRNA-2-methylthio-N(6)-dimethylallyladenosine synthase

Reaction: S-adenosyl-L-homocysteine (MNXM1102167) + 2-Methylthio-N6-dimethylallyladenine in tRNA (MNXM147734) + H(+) (MNXM1) = S-adenosyl-L-methionine (MNXM1363767) + 2-Thio-N6-dimethylallyladenine in tRNA (MNXM147740)
Mass and charge balanced.
Compounds:
- S-adenosyl-L-homocysteine (MNXM1102167; chebi:57856), C14H20N6O5S, charge 0, SMILES NC1=NC=NC2=C1N=CN2[C@@H]1O[C@H](CSCC[C@H]([NH3+])C(=O)[O-])[C@@H](O)[C@H]1O
- 2-Methylthio-N6-dimethylallyladenine in tRNA (MNXM147734; keggC:C20753), C26H40N5O19P3S*2, charge 0, SMILES [*][C@@H]1O[C@H](COP(=O)(O)O[C@H]2[C@@H](O)[C@H](N3C=NC4=C(NCC=C(C)C)N=C(SC)N=C43)O[C@@H]2COP(=O)(O)O[C@H]2[C@@H](O)[C@H]([*])O[C@@H]2COP(=O)(O)O)[C@@H](O)[C@H]1O
- H(+) (MNXM1; mnx:PROTON), H, charge 1, SMILES [H+]
- S-adenosyl-L-methionine (MNXM1363767; chebi:59789), C15H23N6O5S, charge 1, SMILES C[S+](CC[C@H]([NH3+])C(=O)[O-])C[C@H]1O[C@@H](N2C=NC3=C2N=CN=C3N)[C@H](O)[C@@H]1O
- 2-Thio-N6-dimethylallyladenine in tRNA (MNXM147740; keggC:C20755), C25H38N5O19P3S*2, charge 0, SMILES [*][C@@H]1O[C@H](COP(=O)(O)O[C@H]2[C@@H](O)[C@H](N3C=NC4=C(NCC=C(C)C)N=C(S)N=C43)O[C@@H]2COP(=O)(O)O[C@H]2[C@@H](O)[C@H]([*])O[C@@H]2COP(=O)(O)O)[C@@H](O)[C@H]1O
EC numbers: 2.8.4.3 (tRNA-2-methylthio-N(6)-dimethylallyladenosine synthase)

The same reaction in each source database:
- KEGG R10647: 2-Thio-N6-dimethylallyladenine in tRNA + S-Adenosyl-L-methionine <=> 2-Methylthio-N6-dimethylallyladenine in tRNA + S-Adenosyl-L-homocysteine
